Text mining of the figure suggests these Mus musculus genes: Msx1, Rab7, Arhgap22, Mp

Caption: The figure shows one of several top-scoring multigene network associated by the Ingenuity Pathway Analysis software to seventeen genes (gray shaded symbols) of the CS2_All data set which includes both duplicated and deleted genes. Several genes associated to the axon guidance signalling canonical pathway and to other nervous system functions and diseases map in this network (see also Supplementary Fig. 2). A score of 29 (- log (p-value)) was obtained for this specific network calculated by the right-tailed Fisher's Exact Test.
Paper: Functional Annotation of Genes Overlapping Copy Number Variants in Autistic Patients: Focus on Axon Pathfinding. Silvia Sbacchi, et al. Curr Genomics. 2010 Apr;11(2):136-145. PMC2874223, Fig. (1)
Pathway figure: The figure shows one of several top-scoring multigene network associated by the Ingenuity Pathway Analysis software to seventeen genes (gray shaded symbols) of the CS2_All data set which includes both duplicated and deleted genes
